RICH1-PAR3-aPKC polarity complex

Organism: Homo sapiens

Subunits:
Rho GTPase-activating protein 17 (ARHGAP17, UniProt Q68EM7). Rho GTPase-activating protein involved in the maintenance of tight junction by regulating the activity of CDC42, thereby playing a central role in apical polarity of epithelial cells. Specifically acts as a GTPase activator for the CDC42 GTPase by converting it to an inactive GDP-bound state. The complex formed with AMOT acts by regulating the uptake of polarity proteins at tight junctions, possibly by deciding whether tight junction transmembrane proteins are recycled back to the plasma membrane or sent elsewhere. Participates in the Ca(2+)-dependent regulation of exocytosis, possibly by catalyzing GTPase activity of Rho family proteins and by inducing the reorganization of the cortical actin filaments. Acts as a GTPase activator in vitro for RAC1.
Partitioning defective 3 homolog (PARD3, UniProt Q8TEW0). Adapter protein involved in asymmetrical cell division and cell polarization processes. Seems to play a central role in the formation of epithelial tight junctions. Targets the phosphatase PTEN to cell junctions. Association with PARD6B may prevent the interaction of PARD3 with F11R/JAM1, thereby preventing tight junction assembly. The PARD6-PARD3 complex links GTP-bound Rho small GTPases to atypical protein kinase C proteins. Required for establishment of neuronal polarity and normal axon formation in cultured hippocampal neurons
Protein kinase C iota type (PRKCI, UniProt P41743), EC 2.7.11.13. Calcium-independent, phospholipid-dependent, serine- and threonine-specific kinase. May play a role in the secretory response to nutrients. Involved in cell polarization processes and the formation of epithelial tight junctions. Implicated in the activation of several signaling pathways including Ras, c-Src and NF-kappa-B pathways. Functions in both pro- and anti-apoptotic pathways. Functions in the RAC1/ERK signaling required for transformed growth. Plays a role in microtubule dynamics through interaction with RAB2A and GAPDH and recruitment to vesicular tubular clusters (VTCs)